MNXR112069: Z-farnesyl diphosphate synthase

Reaction: (2E)-geranyl diphosphate + isopentenyl diphosphate = diphosphate + (2Z,6E)-farnesyl diphosphate
Mass and charge balanced.
Compounds:
- (2E)-geranyl diphosphate (MNXM100; chebi:58057), C10H17O7P2, charge -3, SMILES CC(C)=CCC/C(C)=C/COP(=O)([O-])OP(=O)([O-])[O-]
- isopentenyl diphosphate (MNXM83; chebi:128769), C5H9O7P2, charge -3, SMILES C=C(C)CCOP(=O)([O-])OP(=O)([O-])[O-]
- diphosphate (MNXM11; chebi:33019), HO7P2, charge -3, SMILES [H]OP(=O)([O-])OP(=O)([O-])[O-]
- (2Z,6E)-farnesyl diphosphate (MNXM868; chebi:162247), C15H25O7P2, charge -3, SMILES CC(C)=CCC/C(C)=C/CC/C(C)=C\COP(=O)([O-])OP(=O)([O-])[O-]
EC numbers: 2.5.1.68 ((2Z,6E)-farnesyl diphosphate synthase)

The same reaction in each source database:
- KEGG R08528 (Z-farnesyl diphosphate synthase): Geranyl diphosphate + Isopentenyl diphosphate <=> 2-cis,6-trans-Farnesyl diphosphate + Diphosphate
- MetaCyc 2.5.1.68-RXN: geranyl diphosphate + 3-methylbut-3-en-1-yl diphosphate => diphosphate + (2Z,6E)-farnesyl diphosphate
- Rhea 23300: isopentenyl diphosphate + (2E)-geranyl diphosphate = (2Z,6E)-farnesyl diphosphate + diphosphate
- ModelSEED rxn14126 (Z-farnesyl diphosphate synthase; (2Z,6E)-farnesyl diphosphate synthase; (Z)-farnesyl diphosphate synthase; R08528; geranyl-diphosphate:isopentenyl-diphosphate geranylcistransferase): Isopentenyldiphosphate + Geranyldiphosphate = PPi + H+ + (2Z,6E)-Farnesyl diphosphate
